Rho-associated protein kinase 2
Homo sapiens, CORUM

ROCK2 forms a semi-rigid extended coiled-coil dimer.

Synonyms: ROCK2 homodimer
Functions: protein kinase activity; actin cytoskeleton organization; GTPase binding
Drugs: The isoquinoline derivative fasudil binds to ROCK1 and ROCK2 kinase domain and the bound inhibitor significantly alters the conformation of the kinases (PMID: 16531242). Belumosudil is a small molecule ROCK kinase inhibitor, with 200-fold higher selectivity toward ROCK2 compared with ROCK1 (PMID: 24466563). The Rock inhibitor ripasudil was developed for the treatment of glaucoma and ocular hypertension (PMID: 23831221). Ripasudil (K-115) inhibits ROCK2 with higher affinity than ROCK1 (PMID: 24502505). Netarsudil exhibited significant inhibitory activity against ROCK1 and ROCK2 (PMID: 33516765).
Cell line: human ROCK2 in baculovirus-infected insect cells
Purification: electron microscopy
Reference: PMID 26620183

Subunits (1):
- ROCK2 (Rho associated coiled-coil containing protein kinase 2): Rho-associated protein kinase 2
